Coupling of Slack and NaV1.6 sensitizes Slack to quinidine blockade and guides anti-seizure strategy development
Source: Biofactoid, through Pathway Commons. Organism: Homo sapiens.
Genes (2): KCNT1, SCN8A
Pathway Commons derived these pairs by rule from the database's reactions. Any PMIDs belong to those reactions, and may not test the pair.

Binary relations derived from the pathway's reactions:
KCNT1 interacts with SCN8A.